EC 2.7.1.40: pyruvate kinase (BRENDA) (part 16 of 17)
Reaction: ATP + pyruvate = ADP + phosphoenolpyruvate

Protein in Anguilla rostrata: American eel, kinase resembles mammalian M2-isozyme [Roberts 1985]
Natural substrates and products in Anguilla rostrata: ADP + phosphoenolpyruvate -> ATP + pyruvate (allosteric enzyme) [Roberts 1985]
Substrates and products in Anguilla rostrata: ADP + phosphoenolpyruvate -> ATP + pyruvate (positive cooperativity for phosphoenolpyruvate) [Roberts 1985]
Metals and ions in Anguilla rostrata: K+ [Roberts 1985]; Mg2+ (requirement) [Roberts 1985]
Activators (+) in Anguilla rostrata: D-fructose 1,6-diphosphate (activation) [Roberts 1985]; D-fructose 1,6-diphosphate (pH-dependent) [Roberts 1985]
Inhibitors (-) in Anguilla rostrata: L-alanine [Roberts 1985]; L-phenylalanine [Roberts 1985]
Source tissue in Anguilla rostrata: muscle (white) [Roberts 1985]
pH optimum in Anguilla rostrata: 6.3-6.5 [Roberts 1985]

Protein in Saccharomyces pastorianus: studied in [Aust 1975, Kayne 1973]
Substrates and products in Saccharomyces pastorianus: ADP + phosphoenolpyruvate -> ATP + pyruvate [Aust 1975, Kayne 1973]; specificity overview [Kayne 1973]
Metals and ions in Saccharomyces pastorianus: Mg2+ (requirement) [Aust 1975]
KM in Saccharomyces pastorianus: kinetics overview [Kayne 1973]
Source tissue in Saccharomyces pastorianus: cell culture [Kayne 1973]
Subunits in Saccharomyces pastorianus: structure overview [Kayne 1973]
Molecular weight in Saccharomyces pastorianus: 190000 Da [Aust 1975]; overview [Kayne 1973]
Temperature optimum in Saccharomyces pastorianus: 30 °C (assay at) [Aust 1975]
Purification in Saccharomyces pastorianus: partially purified enzyme preparations from various organisms: overview [Kayne 1973]

Protein in Sporosarcina psychrophila: pyk (P51182) [Tanaka 1995]
Reaction and mechanism in Sporosarcina psychrophila: ATP + pyruvate = ADP + phosphoenolpyruvate (allosteric enzyme) [Tanaka 1995]
Substrates and products in Sporosarcina psychrophila: ADP + phosphoenolpyruvate -> ATP + pyruvate [Tanaka 1995]
Activators (+) in Sporosarcina psychrophila: AMP [Tanaka 1995]; D-ribose 5-phosphate [Tanaka 1995]
Inhibitors (-) in Sporosarcina psychrophila: ATP [Tanaka 1995]
Specific activity in Sporosarcina psychrophila: 202 µmol/min/mg (30°C) [Tanaka 1995]
Subunits in Sporosarcina psychrophila: x * 62570, deduced from gene sequence [Tanaka 1995]
Molecular weight in Sporosarcina psychrophila: 62570 Da (x * 62570, deduced from gene sequence) [Tanaka 1995]
pH optimum in Sporosarcina psychrophila: 6.6 (30°C) [Tanaka 1995]
Temperature optimum in Sporosarcina psychrophila: 50 °C [Tanaka 1995]

Protein in Parachlorella kessleri: chlorophyll-free mutant No. 20 [Ruyters 1991]
Substrates and products in Parachlorella kessleri: ADP + phosphoenolpyruvate -> ATP + pyruvate [Ruyters 1991]
Cofactors in Parachlorella kessleri: AMP (allosteric effector) [Ruyters 1991]
KM in Parachlorella kessleri: kinetic properties [Ruyters 1991]; kinetic properties of different MW-forms of Chlorella kinase [Ruyters 1991]
Source tissue in Parachlorella kessleri: cell culture [Ruyters 1991]
Molecular weight in Parachlorella kessleri: in vitro addition of substrates leads to higher MW enzyme species with MW of 730000, 1050000 and 1400000 [Ruyters 1991]; 400000 Da (growing and resting cells, FPLC gel filtration) [Ruyters 1991]; 580000 Da (resting cells, FPLC gel filtration) [Ruyters 1991]
Purification in Parachlorella kessleri: partial [Ruyters 1991]

Protein in Ostreidae: studied in [Kayne 1973]
Substrates and products in Ostreidae: ADP + phosphoenolpyruvate -> ATP + pyruvate [Kayne 1973]; specificity overview [Kayne 1973]
KM in Ostreidae: kinetics overview [Kayne 1973]
Source tissue in Ostreidae: cell culture [Kayne 1973]; mantle [Kayne 1973]; muscle (adductor) [Kayne 1973]
Subunits in Ostreidae: structure overview [Kayne 1973]
Molecular weight in Ostreidae: overview [Kayne 1973]
Purification in Ostreidae: partially purified enzyme preparations from various organisms: overview [Kayne 1973]

Protein in Thermoproteus tenax: studied in [Schramm 2000]
Reaction and mechanism in Thermoproteus tenax: ATP + pyruvate = ADP + phosphoenolpyruvate (sigmoidal saturation curves with substrate and metal ions) [Schramm 2000]
Substrates and products in Thermoproteus tenax: ADP + phosphoenolpyruvate -> ATP + pyruvate [Schramm 2000]
Metals and ions in Thermoproteus tenax: K+ (not) [Schramm 2000]; Mg2+ (positive cooperativity) [Schramm 2000]; Mn2+ (positive cooperativity) [Schramm 2000]
KM in Thermoproteus tenax: 0.7 mM for ADP (50°C, pH 7.0) [Schramm 2000]
Subunits in Thermoproteus tenax: tetramer (4 * 49000, SDS-PAGE) [Schramm 2000]
Molecular weight in Thermoproteus tenax: 49000 Da (4 * 49000, SDS-PAGE) [Schramm 2000]; 200000 Da (PAGE) [Schramm 2000]

Protein in Meganyctiphanes norvegica: nordic krill, isoforms PK I and PK II [Vetter 1997]
Substrates and products in Meganyctiphanes norvegica: ADP + phosphoenolpyruvate -> ATP + pyruvate [Vetter 1997]
Activators (+) in Meganyctiphanes norvegica: D-fructose 1,6-diphosphate (only PK II, shifting sigmoidal kinetics to hyperbolic curves, decrease in Km) [Vetter 1997]
Inhibitors (-) in Meganyctiphanes norvegica: oxalate (PK I, 80% inhibition at 0.3 mM, PK II, 50% inhibition at 0.3 mM) [Vetter 1997]
KM in Meganyctiphanes norvegica: 0.024 mM for phosphoenolpyruvate (15°, pH 7.0, isoform PK I, in winter) [Vetter 1997]; 0.033 mM for phosphoenolpyruvate (15°, pH 7.0, isoform PK I, in summer) [Vetter 1997]; 0.181 mM for phosphoenolpyruvate (15°, pH 7.0, isoform PK II, in summer) [Vetter 1997]; 0.193 mM for phosphoenolpyruvate (15°, pH 7.0, isoform PK II, in winter) [Vetter 1997]
Source tissue in Meganyctiphanes norvegica: cephalothorax (isoform PK II) [Vetter 1997]; muscle (abdominal muscle, PK I) [Vetter 1997]

Protein in Sparus aurata: Gilthead bream [Gomez-Milan 2007a]; studied in [Gomez-Milan 2007b]
Substrates and products in Sparus aurata: ADP + phosphoenolpyruvate -> ATP + pyruvate [Gomez-Milan 2007a]; ATP + pyruvate -> ADP + phosphoenolpyruvate [Gomez-Milan 2007b]
Cofactors in Sparus aurata: ADP [Gomez-Milan 2007a]
KM in Sparus aurata: 0.025 mM for pyruvate (25°C, sample taken in June) [Gomez-Milan 2007b]; 0.055 mM for pyruvate (25°C, sample taken in January) [Gomez-Milan 2007b]
Source tissue in Sparus aurata: liver [Gomez-Milan 2007a]; liver (annual change in enzyme activity. In June, pyruvate kinase displays an increase in Vmax value. The Km value shows a circa-annual rhythm. No relation between the changes of enzyme activity and photoperiod or temperature) [Gomez-Milan 2007b]
Names used in Sparus aurata: phosphoenolpyruvate kinase [Gomez-Milan 2007a]

Protein in Eimeria tenella: PYK (O44006) [Labbe 2006]
Localisation in Eimeria tenella: nucleus (in the nucleus of schizonts and sporozoites) [Labbe 2006]
Source tissue in Eimeria tenella: merozoite [Labbe 2006]; schizont [Labbe 2006]; sporozoite [Labbe 2006]
Molecular weight in Eimeria tenella: 55000 Da (SDS-PAGE) [Labbe 2006]; 57590 Da (calculated from amino acid sequence) [Labbe 2006]
Cloning in Eimeria tenella: expressed in Escherichia coli [Labbe 2006]
Purification in Eimeria tenella: Ni-Sepharose column chromatography [Labbe 2006]
Names used in Eimeria tenella: phosphoenolpyruvate kinase [Labbe 2006]

Protein in Bacillus sp. (in: Bacteria): strain ATCC 21616 [Gao 2008]
Substrates and products in Bacillus sp. (in: Bacteria): ADP + phosphoenolpyruvate -> ATP + pyruvate (100% activity with ADP) [Gao 2008]; dADP + phosphoenolpyruvate -> dATP + pyruvate (23% activity compared to ADP) [Gao 2008]; dCDP + phosphoenolpyruvate -> dCTP + pyruvate (0.5% activity compared to ADP) [Gao 2008]; dGDP + phosphoenolpyruvate -> dGTP + pyruvate (10.2% activity compared to ADP) [Gao 2008]; dTDP + phosphoenolpyruvate -> dTTP + pyruvate (4.6% activity compared to ADP) [Gao 2008]
Cofactors in Bacillus sp. (in: Bacteria): ADP [Gao 2008]
Molecular weight in Bacillus sp. (in: Bacteria): 62200 Da (calculated from amino acid sequence) [Gao 2008]
Cloning in Bacillus sp. (in: Bacteria): expressed in Escherichia coli BL21(DE3) cells [Gao 2008]
Purification in Bacillus sp. (in: Bacteria): Sephadex G-100 gel filtration [Gao 2008]

Protein in Aspergillus nidulans: wild-type strain WG 096 (yA2, paba A1) and transformant 9/402 [De Graaff 1992, Kester 1988]
Substrates and products in Aspergillus nidulans: ADP + phosphoenolpyruvate -> ATP + pyruvate [De Graaff 1992, Kester 1988]
Localisation in Aspergillus nidulans: cytosol [Kester 1988]
Source tissue in Aspergillus nidulans: mycelium [De Graaff 1992, Kester 1988]
Subunits in Aspergillus nidulans: tetramer (4 * 65000, SDS-PAGE) [Kester 1988]
Molecular weight in Aspergillus nidulans: amino acid composition [Kester 1988]; 65000 Da (4 * 65000, SDS-PAGE) [Kester 1988]
pI in Aspergillus nidulans: 4.7-4.8 (isoelectric focusing) [Kester 1988]
Purification in Aspergillus nidulans: affinity chromatography on Mikacion brilliant yellow 6 GS-Sepharose CL-4B [Kester 1988]

Protein in Brochothrix thermosphacta: studied in [Singh 1991]
Substrates and products in Brochothrix thermosphacta: ADP + phosphoenolpyruvate -> ATP + pyruvate [Singh 1991]
Activators (+) in Brochothrix thermosphacta: D-fructose 1,6-diphosphate (activation) [Singh 1991]; D-fructose 1,6-diphosphate (kinetics) [Singh 1991]; D-fructose diphosphate (activation) [Singh 1991]
Inhibitors (-) in Brochothrix thermosphacta: ATP (strong) [Singh 1991]; glucose 6-phosphate (at high concentrations) [Singh 1991]
Subunits in Brochothrix thermosphacta: tetramer (4 * 58000, SDS-PAGE) [Singh 1991]
Molecular weight in Brochothrix thermosphacta: 58000 Da (4 * 58000, SDS-PAGE) [Singh 1991]

Protein in Patella caerulea: limpet [Michaelidis 1985]
Substrates and products in Patella caerulea: ADP + phosphoenolpyruvate -> ATP + pyruvate [Michaelidis 1985]
Activators (+) in Patella caerulea: D-fructose diphosphate (activation) [Michaelidis 1985]
Inhibitors (-) in Patella caerulea: L-alanine (fructose bisphosphate protects; strong) [Michaelidis 1985]; L-phenylalanine (fructose 1,6-diphosphate protects; not in the presence of Mn2+; strong) [Michaelidis 1985]
KM in Patella caerulea: kinetic properties [Michaelidis 1985]
Source tissue in Patella caerulea: foot [Michaelidis 1985]
Subunits in Patella caerulea: tetramer [Michaelidis 1985]
Molecular weight in Patella caerulea: 238000 Da (native MW) [Michaelidis 1985]

Protein in Canis lupus familiaris: studied in [Wu 1981]
Substrates and products in Canis lupus familiaris: ADP + phosphoenolpyruvate -> ATP + pyruvate (best nucleoside diphosphate substrate) [Wu 1981]; CDP + phosphoenolpyruvate -> CTP + pyruvate (less effective than ADP) [Wu 1981]; IDP + phosphoenolpyruvate -> ITP + pyruvate (less effective than ADP) [Wu 1981]; UDP + phosphoenolpyruvate -> UTP + pyruvate (less effective than ADP) [Wu 1981]
KM in Canis lupus familiaris: 0.04-0.063 mM for phosphoenolpyruvate [Wu 1981]
Subunits in Canis lupus familiaris: tetramer (4 * 69900) [Wu 1981]
Molecular weight in Canis lupus familiaris: 69900 Da (4 * 69900) [Wu 1981]
pH optimum in Canis lupus familiaris: 6.7 [Wu 1981]

Protein in Antarctic fish / Oncorhynchus mykiss: studied in [Kayne 1973]
Substrates and products in Antarctic fish / Oncorhynchus mykiss: ADP + phosphoenolpyruvate -> ATP + pyruvate [Kayne 1973]; specificity overview [Kayne 1973]
KM in Antarctic fish / Oncorhynchus mykiss: kinetics overview [Kayne 1973]
Source tissue in Antarctic fish / Oncorhynchus mykiss: cell culture [Kayne 1973]; muscle [Kayne 1973]
Subunits in Antarctic fish / Oncorhynchus mykiss: structure overview [Kayne 1973]
Molecular weight in Antarctic fish / Oncorhynchus mykiss: overview [Kayne 1973]
Purification in Antarctic fish / Oncorhynchus mykiss: partially purified enzyme preparations from various organisms: overview [Kayne 1973]

Protein in Cobitidae: studied in [Kayne 1973]
Substrates and products in Cobitidae: ADP + phosphoenolpyruvate -> ATP + pyruvate [Kayne 1973]; specificity overview [Kayne 1973]
KM in Cobitidae: kinetics overview [Kayne 1973]
Source tissue in Cobitidae: cell culture [Kayne 1973]; embryo [Kayne 1973]
Subunits in Cobitidae: structure overview [Kayne 1973]
Molecular weight in Cobitidae: overview [Kayne 1973]
Purification in Cobitidae: partially purified enzyme preparations from various organisms: overview [Kayne 1973]

Protein in Dictyostelium discoideum: studied in [Marshall 1990]
Substrates and products in Dictyostelium discoideum: ADP + phosphoenolpyruvate -> ATP + pyruvate [Marshall 1990]
Activators (+) in Dictyostelium discoideum: D-fructose 1,6-diphosphate (not) [Marshall 1990]
Inhibitors (-) in Dictyostelium discoideum: ATP (not) [Marshall 1990]; L-alanine (not) [Marshall 1990]
Source tissue in Dictyostelium discoideum: cell culture (aggregating) [Marshall 1990]
Subunits in Dictyostelium discoideum: tetramer (4 * 66000, tetrameric in low ionic strength buffer) [Marshall 1990]
Molecular weight in Dictyostelium discoideum: 66000 Da (4 * 66000, tetrameric in low ionic strength buffer) [Marshall 1990]

Protein in Amylomyces rouxii: studied in [Kayne 1973, Terenzi 1971]
Substrates and products in Amylomyces rouxii: ADP + phosphoenolpyruvate -> ATP + pyruvate [Kayne 1973, Terenzi 1971]; specificity overview [Kayne 1973]
KM in Amylomyces rouxii: kinetics overview [Kayne 1973]
Source tissue in Amylomyces rouxii: cell culture [Kayne 1973]
Subunits in Amylomyces rouxii: structure overview [Kayne 1973]
Molecular weight in Amylomyces rouxii: overview [Kayne 1973]
Purification in Amylomyces rouxii: partially purified enzyme preparations from various organisms: overview [Kayne 1973]

Protein in Azotobacter vinelandii / Coprinopsis lagopus / Euglena gracilis / Halothiobacillus neapolitanus / Komagataeibacter xylinus / [Brevibacterium] flavum: studied in [Kayne 1973]
Substrates and products in Azotobacter vinelandii / Coprinopsis lagopus / Euglena gracilis / Halothiobacillus neapolitanus / Komagataeibacter xylinus / [Brevibacterium] flavum: ADP + phosphoenolpyruvate -> ATP + pyruvate [Kayne 1973]; specificity overview [Kayne 1973]
KM in Azotobacter vinelandii / Coprinopsis lagopus / Euglena gracilis / Halothiobacillus neapolitanus / Komagataeibacter xylinus / [Brevibacterium] flavum: kinetics overview [Kayne 1973]
Source tissue in Azotobacter vinelandii / Coprinopsis lagopus / Euglena gracilis / Halothiobacillus neapolitanus / Komagataeibacter xylinus / [Brevibacterium] flavum: cell culture [Kayne 1973]
Subunits in Azotobacter vinelandii / Coprinopsis lagopus / Euglena gracilis / Halothiobacillus neapolitanus / Komagataeibacter xylinus / [Brevibacterium] flavum: structure overview [Kayne 1973]
Molecular weight in Azotobacter vinelandii / Coprinopsis lagopus / Euglena gracilis / Halothiobacillus neapolitanus / Komagataeibacter xylinus / [Brevibacterium] flavum: overview [Kayne 1973]
Purification in Azotobacter vinelandii / Coprinopsis lagopus / Euglena gracilis / Halothiobacillus neapolitanus / Komagataeibacter xylinus / [Brevibacterium] flavum: partially purified enzyme preparations from various organisms: overview [Kayne 1973]

Protein in Paralithodes camtschaticus: Alaskan king crab [Kayne 1973]
Substrates and products in Paralithodes camtschaticus: ADP + phosphoenolpyruvate -> ATP + pyruvate [Kayne 1973]; specificity overview [Kayne 1973]
KM in Paralithodes camtschaticus: kinetics overview [Kayne 1973]
Source tissue in Paralithodes camtschaticus: cell culture [Kayne 1973]
Subunits in Paralithodes camtschaticus: structure overview [Kayne 1973]
Molecular weight in Paralithodes camtschaticus: overview [Kayne 1973]
Purification in Paralithodes camtschaticus: partially purified enzyme preparations from various organisms: overview [Kayne 1973]

Protein in Lethenteron camtschaticum: lamprey [Nishikawa 2001]
Substrates and products in Lethenteron camtschaticum: ADP + phosphoenolpyruvate -> ATP + pyruvate [Nishikawa 2001]
Inhibitors (-) in Lethenteron camtschaticum: ATP (50% inhibition at 4 mM; strong) [Nishikawa 2001]
KM in Lethenteron camtschaticum: 0.31 mM for ADP (pH 7.4, 30°C) [Nishikawa 2001]; 0.41 mM for phosphoenolpyruvate (pH 7.4, 30°C) [Nishikawa 2001]
Subunits in Lethenteron camtschaticum: tetramer (4 * 59000, SDS-PAGE) [Nishikawa 2001]
Molecular weight in Lethenteron camtschaticum: 59000 Da (4 * 59000, SDS-PAGE) [Nishikawa 2001]; 232000 Da (gel filtration) [Nishikawa 2001]

Protein in Phycomyces blakesleeanus: studied in [Busto 1985]
Substrates and products in Phycomyces blakesleeanus: ADP + phosphoenolpyruvate -> ATP + pyruvate [Busto 1985]
Metals and ions in Phycomyces blakesleeanus: Mg2+ (positive homotropic interaction with phosphoenolpyruvate and Mg2+) [Busto 1985]
Activators (+) in Phycomyces blakesleeanus: D-fructose 1,6-diphosphate (activation) [Busto 1985]; D-fructose 1,6-diphosphate (heterotropic allosteric activator) [Busto 1985]
Source tissue in Phycomyces blakesleeanus: mycelium [Busto 1985]
Purification in Phycomyces blakesleeanus: partial [Busto 1985]

Protein in Trypanoplasma borreli: studied in [Ernest 1994]
Substrates and products in Trypanoplasma borreli: ADP + phosphoenolpyruvate -> ATP + pyruvate [Ernest 1994]
Activators (+) in Trypanoplasma borreli: D-fructose 2,6-diphosphate (activation) [Ernest 1994]; D-fructose 2,6-diphosphate (allosteric effector) [Ernest 1994]
KM in Trypanoplasma borreli: kinetic parameters [Ernest 1994]
Source tissue in Trypanoplasma borreli: cell culture [Ernest 1994]
Molecular weight in Trypanoplasma borreli: comparison of amino acid sequences [Ernest 1994]

Protein in Microbispora rosea subsp. aerata: studied in [Arai 1997]
Activators (+) in Microbispora rosea subsp. aerata: AMP (allosteric enzyme) [Arai 1997]
Subunits in Microbispora rosea subsp. aerata: x * 55000, SDS-PAGE [Arai 1997]
Molecular weight in Microbispora rosea subsp. aerata: 55000 Da (x * 55000, SDS-PAGE) [Arai 1997]; 270000 Da (gel filtration) [Arai 1997]
pH optimum in Microbispora rosea subsp. aerata: 4.5-7 [Arai 1997]
Thermal stability in Microbispora rosea subsp. aerata: 55 °C (60 min, no loss of activity) [Arai 1997]

Protein in Priestia megaterium: strain ATCC 19213 [Palop 1998]
Substrates and products in Priestia megaterium: ATP + pyruvate -> ADP + phosphoenolpyruvate [Palop 1998]
Inhibitors (-) in Priestia megaterium: cumene hydroperoxide (1% residual activity after treatment with 17 mM cumene hydroperoxide at 50°C and pH 7 for 2 h) [Palop 1998]; hydrogen peroxide (inhibitory at 0.25%, at pH 7) [Palop 1998]; peracetic acid (1% residual activity after treatment with 4 mM peracetic acid at 25°C and pH 7 for 15 min) [Palop 1998]; tert-butyl hydroperoxide (1% residual activity after treatment with 290 mM tert-butyl hydroperoxide at 50°C and pH 7 for 3 h) [Palop 1998]
Thermal stability in Priestia megaterium: 80 °C (sensitive to heat at 80°C) [Palop 1998]

Protein in Equus caballus: PKM (B3IVM0), PKM (B3IVM1) (PKM (B3IVM0): isoform M1; PKM (B3IVM1): isoform M2) [Echigoya 2008]
Source tissue in Equus caballus: brain (strong expression in skeletal muscle, heart, and brain) [Echigoya 2008]; hair root (isoform M2 derived from hair root has a transcriptional start site different from that of other tissues and is more specific in its expression) [Echigoya 2008]; heart (strong expression in skeletal muscle, heart, and brain) [Echigoya 2008]; skeletal muscle (strong expression in skeletal muscle, heart, and brain) [Echigoya 2008]
Subunits in Equus caballus: x * 58000, calculated [Echigoya 2008]
Molecular weight in Equus caballus: 58000 Da (x * 58000, calculated) [Echigoya 2008]

Protein in Kinixys erosa: African land tortoise [Agboola 1991]
Substrates and products in Kinixys erosa: ADP + phosphoenolpyruvate -> ATP + pyruvate [Agboola 1991]
Source tissue in Kinixys erosa: muscle (skeletal) [Agboola 1991]
Subunits in Kinixys erosa: tetramer (4 * 49680) [Agboola 1991]
Molecular weight in Kinixys erosa: 49680 Da (4 * 49680) [Agboola 1991]
Renaturation in Kinixys erosa: denaturation at 4 M guanidine chloride reversible by dilution at 20°C in a buffer containing 10 mM phosphoenolpyruvate and 1 mM L-Val, first order kinetics, renaturated catalytically active enzyme is a dimer [Agboola 1991]

Protein in Mytilus galloprovincialis: mussle [Sanchez 1984]
Substrates and products in Mytilus galloprovincialis: ADP + phosphoenolpyruvate -> ATP + pyruvate [Sanchez 1984]
Inhibitors (-) in Mytilus galloprovincialis: L-alanine [Sanchez 1984]
KM in Mytilus galloprovincialis: alteration of kinetic properties by purification [Sanchez 1984]
Source tissue in Mytilus galloprovincialis: hepatopancreas [Sanchez 1984]
Molecular weight in Mytilus galloprovincialis: 300000 Da (gel filtration) [Sanchez 1984]

Protein in Streptococcus mutans JC2: studied in [Abe 1982]
Substrates and products in Streptococcus mutans JC2: ADP + phosphoenolpyruvate -> ATP + pyruvate [Abe 1982]; CDP + phosphoenolpyruvate -> CTP + pyruvate (poor substrate) [Abe 1982]; CDP + phosphoenolpyruvate -> CTP + pyruvate (less effective than ADP) [Abe 1982]; GDP + phosphoenolpyruvate -> GTP + pyruvate (less effective than ADP) [Abe 1982]; UDP + phosphoenolpyruvate -> UTP + pyruvate (less effective than ADP) [Abe 1982]

Protein in Methanococcus maripaludis: studied in [Yu 1994]
Metals and ions in Methanococcus maripaludis: Fe2+ (the enzyme is dependent on Mn2+ ion for its activity. Fe2+ and Mg2+ show 70 and 20% of the Mn2+ activity, respectively. No activity is detected without metal or with Zn2+, Cu2+, Co2+, and Ni2+) [Yu 1994]; Mg2+ (the enzyme is dependent on Mn2+ ion for its activity. Fe2+ and Mg2+ show 70 and 20% of the Mn2+ activity, respectively. No activity is detected without metal or with Zn2+, Cu2+, Co2+, and Ni2+) [Yu 1994]
Specific activity in Methanococcus maripaludis: 0.004 µmol/min/mg (pH 7.5, 37°C, activity in undialyzed cell extracts) [Yu 1994]
Function in Methanococcus maripaludis: physiological function (the enzyme is involved in glycogen catabolism) [Yu 1994]
Temperature optimum in Methanococcus maripaludis: 37 °C (assay at) [Yu 1994]

Protein in Chaenocephalus aceratus: Loenberg, ice-fish [Zamora 1992]
Substrates and products in Chaenocephalus aceratus: ADP + phosphoenolpyruvate -> ATP + pyruvate [Zamora 1992]
Source tissue in Chaenocephalus aceratus: muscle (striated muscle) [Zamora 1992]
pH optimum in Chaenocephalus aceratus: 6.5 [Zamora 1992]
Thermal stability in Chaenocephalus aceratus: 40 °C (30 min, imidazole buffer stabilizes) [Zamora 1992]

Protein in Schistocerca gregaria: studied in [Kayne 1973]
Substrates and products in Schistocerca gregaria: ADP + phosphoenolpyruvate -> ATP + pyruvate [Kayne 1973]
Source tissue in Schistocerca gregaria: cell culture [Kayne 1973]; fat body [Kayne 1973]; muscle (flight muscle) [Kayne 1973]

Protein in Mycolicibacterium smegmatis CDC 46: studied in [Kapoor 1983]
Substrates and products in Mycolicibacterium smegmatis CDC 46: ADP + phosphoenolpyruvate -> ATP + pyruvate (best nucleoside diphosphate substrate) [Kapoor 1983]; ADP + phosphoenolpyruvate -> ATP + pyruvate (positive cooperativity for phosphoenolpyruvate) [Kapoor 1983]; CDP + phosphoenolpyruvate -> CTP + pyruvate (less effective than ADP) [Kapoor 1983]; allosteric enzyme: homotropic [Kapoor 1983]

Protein in Pyrococcus furiosus: studied in [Schäfer 1992]
Substrates and products in Pyrococcus furiosus: ADP + phosphoenolpyruvate -> ATP + pyruvate [Schäfer 1992]
Source tissue in Pyrococcus furiosus: culture condition:maltose-grown cell [Schäfer 1992]
pH optimum in Pyrococcus furiosus: 7.2 (assay at) [Schäfer 1992]
Temperature optimum in Pyrococcus furiosus: 55 °C (assay at) [Schäfer 1992]

Protein in Amaranthus sp. / Digitaria sanguinalis / Setaria verticillata / Sorghum halepense: studied in [Zervoudakis 2001]
Substrates and products in Amaranthus sp. / Digitaria sanguinalis / Setaria verticillata / Sorghum halepense: ADP + phosphoenolpyruvate -> ATP + pyruvate [Zervoudakis 2001]
KM in Amaranthus sp. / Digitaria sanguinalis / Setaria verticillata / Sorghum halepense: coupled assay for leaf crude extracts [Zervoudakis 2001]
Source tissue in Amaranthus sp. / Digitaria sanguinalis / Setaria verticillata / Sorghum halepense: leaf [Zervoudakis 2001]

Protein in Stigmatella aurantiaca: pykA (Q8GQS6) [Stamm 2005]
Natural substrates and products in Stigmatella aurantiaca: ADP + phosphoenolpyruvate -> ATP + pyruvate (the enzyme is essential for multicellular development: fruiting body formation is abolished in mutant strain and indole-induced spore formation is delayed) [Stamm 2005]
Substrates and products in Stigmatella aurantiaca: ADP + phosphoenolpyruvate -> ATP + pyruvate [Stamm 2005]
Activators (+) in Stigmatella aurantiaca: indole (stimulates) [Stamm 2005]

Protein in Moniliella megachiliensis: and strain 124A [Sawada 2009]
Specific activity in Moniliella megachiliensis: 0.05 µmol/min/mg [Sawada 2009]
Function in Moniliella megachiliensis: physiological function (part of citric acid cycle) [Sawada 2009]
Names used in Moniliella megachiliensis: pyruvate kinase [Sawada 2009]

References:
[De Graaff 1992] De Graaff, L.; Van den Broeck, H.; Visser, J. Isolation and characterization of the Aspergillus niger pyruvate kinase gene (1992), Curr. Genet., 22, 21-27.
[Zamora 1992] Zamora, J.M.; Rosa, R.; Rosa, C.D.; Bianconcini M.S.C.; Bacila, M. Purification and properties of pyruvate kinase from the striated muscle f the ice-fish Chaenocephalus aceratus Loenberg (1992), Int. J. Biochem., 24, 1833-1840.
[Singh 1991] Singh, S.P.; Rogers, P.J.; Singh, S.P. Purification and kinetic properties of pyruvate kinase from Brochothrix thermosphacta (1991), Biochem. Int., 25, 35-45.
[Agboola 1991] Agboola, F.K.; Afolayan, A. Purification and some properties of pyruvate kinase from the skeletal muscle of African land turtoise Kinixys erosa (Linn) (1991), Comp. Biochem. Physiol. B, 99, 513-521.
[Marshall 1990] Marshall, J.; Wheldrake, J.F. Purification and properties of pyruvate kinase from Dictyostelium discoideum (1990), Biochem. Int., 21, 615-622.
[Michaelidis 1985] Michaelidis, B.; Lazou, A.; Beis, I. Purification, catalytic and regulatory properties of pyruvate kinase from the foot of Patella caerulea (L.) (1985), Comp. Biochem. Physiol. B, 82, 405-412.
[Busto 1985] Busto, F.; Del Valle, P.; De Arriaga, D.; Soler, J. Some kinetic properties of pyruvate kinase from Phycomyces blakesleeanus (1985), Int. J. Biochem., 17, 253-257.
[Roberts 1985] Roberts, B.; Anderson, P.J. The purification and kinetic characterization of eel white muscle pyruvate kinase (1985), Comp. Biochem. Physiol. B, 80, 51-56.
[Sanchez 1984] Sanchez, J.L.; Abad, M.; Garcia Martin, L.O.; Galarza, A. Purification and properties of pyruvate kinase from the hepatopancreas of Mytilus galloprovincialis L. (1984), Comp. Biochem. Physiol. B, 78, 873-879.
[Wu 1981] Wu, S.W.N.; Wong, S.C.; Yeung, D. Purification and properties of dog muscle pyruvate kinase (1981), Int. J. Biochem., 13, 147-152.
[Aust 1975] Aust, A.; Yun, S.L.; Suelter, C.H. Pyruvate kinase from yeast (Saccharomyces cerevisiae) (1975), Methods Enzymol., 42C, 176-182.
[Ruyters 1991] Ruyters, G.; Grotjohann, N.; Kowallik, W. Oligomeric forms of pyruvate kinase from Chlorella with different kinetic properties (1991), Z. Naturforsch. C, 46, 416-422.
[Kayne 1973] Kayne, F.J. Pyruvate kinase (1973), The Enzymes,3rd Ed. (Boyer,P. D. ,ed. ), 8, 353-382.
[Ernest 1994] Ernest, I.; Opperdoes, F.R.; Michels, P.A.M. Cloning and sequence analysis of the gene encoding pyruvate kinase in Trypanoplasma borelli (1994), Biochem. Biophys. Res. Commun., 201, 727-732.
[Kester 1988] Kester, H.C.M.; Uitzetter, J.H.A.A.; De Graaff, L.H.; Visser, J. A rapid purification procedure for pyruvate kinase from the hyphal fungus Aspergillus nidulans (1988), Can. J. Microbiol., 34, 1154-1158.
[Kapoor 1983] Kapoor, R.; Venkitasubramanian, T.A. Purification and properties of pyruvate kinase from Mycobacterium smegmatis (1983), Arch. Biochem. Biophys., 225, 320-330.
[Abe 1982] Abe, K.; Yamada, T. Purification and properties of pyruvate kinase from Streptococcus mutans (1982), J. Bacteriol., 149, 299-305.
[Terenzi 1971] Terenzi, H.F.; Roselino, E.; Passeron, S. Two types of pyruvate kinase in Mucor rouxii. Changes in the enzymatic pattern related to aerobic development (1971), Eur. J. Biochem., 18, 342-350.
[Schramm 2000] Schramm, A.; Siebers, B.; Tjaden, B.; Brinkmann, H.; Hensel, R. Pyruvate kinase of the hyperthermophilic crenarchaeote Thermoproteus tenax: physiological role and phylogenetic aspects (2000), J. Bacteriol., 182, 2001-2009.
[Nishikawa 2001] Nishikawa, A.; Kanehira, C.; Imamura, K. Purification and characterization of pyruvate kinase from lamprey (Entosphenus japonicus) muscle (2001), Comp. Biochem. Physiol. B, 128, 159-164.
[Vetter 1997] Vetter, R.A.H.; Buchholz, F. Catalytic properties of two pyruvate kinase isoforms in Nordic krill, Meganyctiphanes norvegica, with respect to seasonal temperature adaptation (1997), Comp. Biochem. Physiol. A, 116A, 1-10.
[Tanaka 1995] Tanaka, K.; Sakai, H.; Ohta, T.; Matsuzawa, H. Molecular cloning of the genes for pyruvate kinase of two bacilli, Bacillus psychrophilus and Bacillus licheniformis, and comparison of the properties of the enzymes produced in Escherichia coli (1995), Biosci. Biotechnol. Biochem., 59, 1536-1542.
[Zervoudakis 2001] Zervoudakis, G.; Georgiou, C.D.; Angelopoulos, K. Pyruvate kinase activity in crude extracts of leaves of Cynodon dactylon and other C4 plants (2001), Russ. J. Plant Physiol., 48, 171-175.
[Arai 1997] Arai, A.; Murakami, S.; Nakajima, M. Purification and characterization of a thermostable pyruvate kinase from the actinomycete Microbispora thermodiastatica (1997), Biosci. Biotechnol. Biochem., 61, 40-45.
[Stamm 2005] Stamm, I.; Lottspeich, F.; Plaga, W. The pyruvate kinase of Stigmatella aurantiaca is an indole binding protein and essential for development (2005), Mol. Microbiol., 56, 1386-1395.
[Gomez-Milan 2007a] Gomez-Milan, E.; Cardenete, G.; Sanchez-Muros, M.J. Annual variations in the specific activity of fructose 1,6-bisphosphatase, alanine aminotransferase and pyruvate kinase in the Sparus aurata liver (2007), Comp. Biochem. Physiol. B, 147B, 49-55.
[Labbe 2006] Labbe, M.; Peroval, M.; Bourdieu, C.; Girard-Misguich, F.; Pery, P. Eimeria tenella enolase and pyruvate kinase: a likely role in glycolysis and in others functions (2006), Int. J. Parasitol., 36, 1443-1452.
[Palop 1998] Palop, A.; Rutherford, G.C.; Marquis, R.E. Inactivation of enzymes within spores of Bacillus megaterium ATCC 19213 by hydroperoxides (1998), Can. J. Microbiol., 44, 465-470.
[Gomez-Milan 2007b] Gomez-Milan, E.; Cardenete, G.; Sanchez-Muros, M.J. Annual variations in the specific activity of fructose 1,6-bisphosphatase, alanine aminotransferase and pyruvate kinase in the Sparus aurata liver (2007), Comp. Biochem. Physiol. B, 147, 49-55.
[Echigoya 2008] Echigoya, Y.; Sato, T.; Itou, T.; Endo, H.; Sakai, T. Molecular characterization and expression of the equine M(1) and M(2)-pyruvate kinase gene (2008), Comp. Biochem. Physiol. B, 151, 125-132.
[Sawada 2009] Sawada, K.; Taki, A.; Yamakawa, T.; Seki, M. Key role for transketolase activity in erythritol production by Trichosporonoides megachiliensis SN-G42 (2009), J. Biosci. Bioeng., 108, 385-390.
[Gao 2008] Gao, S.; Bao, J.; Gu, X.; Xin, X.; Chen, C.; Ryu, D. Substrate promiscuity of pyruvate kinase on various deoxynucleoside diphosphates for synthesis of deoxynucleoside triphosphates (2008), Enzyme Microb. Technol., 43, 455-459.
[Yu 1994] Yu, J.P.; Ladapo, J.; Whitman, W.B. Pathway of glycogen metabolism in Methanococcus maripaludis (1994), J. Bacteriol., 176, 325-332.
[Schäfer 1992] Schäfer, T.; Schönheit, P. Maltose fermentation to acetate, CO2 and H2 in the anaerobic hyperthermophilic archaeon Pyrococcus furiosus evidence for the operation of a novel sugar fermentation pathway (1992), Arch. Microbiol., 158, 188-202 .